Reaction: ATP + L-Serine <-> ADP + O-Phospho-L-serine (SABIO-RK)

Staphylococcus aureus: L-serine kinase (ATP) (EC 2.7.1.225), sbnI (Q2G1M5). Source: SbnI is a free serine kinase that generates O-phospho-l-serine for staphyloferrin B biosynthesis in Staphylococcus aureus (PMID 29483190).
  L-Serine + ATP => ADP + O-Phospho-L-serine; rate law Michaelis-Menten; recombinant; 22 °C; concentration(unknown compound) 5e-07 M, concentration(L-Serine) 0.1 M, Km(ATP) 0.0006 ± 0.0001 M, kcat/Km(ATP) 113.3 ± 16.67 M^-1 s^-1, kcat 0.065 ± 0.001667 s^-1, concentration(ATP) 0 to 0.015 M
  L-Serine + ATP => ADP + O-Phospho-L-serine
  ATP + L-Serine => O-Phospho-L-serine + ADP; rate law Michaelis-Menten; recombinant; 22 °C; Km(L-Serine) 0.34 ± 0.04 M, kcat/Km(L-Serine) 0.6667 ± 0.1667 M^-1 s^-1, kcat 0.2383 ± 0.01333 s^-1, concentration(L-Serine) 0 to 0.4 M, concentration(ATP) 0.005 M, concentration(unknown compound) 5e-07 M
  L-Serine + ATP => O-Phospho-L-serine + ADP
  ATP + L-Serine => ADP + O-Phospho-L-serine; rate law Michaelis-Menten; recombinant; 22 °C; concentration(unknown compound) 5e-07 M, kcat/Km(ATP) 288.3 ± 60 M^-1 s^-1, kcat 0.065 ± 0.001667 s^-1, concentration(L-Serine) 0.1 M, Km(ATP) 0.0002 ± 0.0001 M, concentration(ATP) 0 to 0.015 M
  ATP + L-Serine => O-Phospho-L-serine + ADP; rate law Michaelis-Menten; recombinant; 22 °C; concentration(unknown compound) 5e-07 M, concentration(L-Serine) 0 to 0.4 M, kcat/Km(L-Serine) 1.167 ± 0.1667 M^-1 s^-1, concentration(ATP) 0.005 M, kcat 0.1667 ± 0.01 s^-1, Km(L-Serine) 0.15 ± 0.02 M